Organism: Homo sapiens
Category: Metabolite Pathway / Drug Action

Compounds and other labels in the diagram:
Dexrazoxane

Pathway: Dexrazoxane Drug Metabolism Action Pathway (SMP0142838)